DUSP26 (dual specificity phosphatase 26 (putative))
Signalling relations curated in SPIKE. Organism: Homo sapiens.

- Interacts with: DDOST (IP) [PMID 17353931]; SMC1A (IP) [PMID 17353931]; MAGED2 (IP) [PMID 17353931]; ATXN10 (IP) [PMID 17353931]; TLE5 (IP) [PMID 17353931]